# IscR regulon

Organism: Clostridium tetani E88
Source: RegPrecise 3
Regulator type: Transcription factor
Regulation mode: repressor
Size: 4 genes in 1 operons
Method: comparative genomics reconstruction; positions are relative to the first gene's start codon

Regulated operons:
- iscR-iscS-iscU-trmU. Sites: TTATAGTTGACAGGAATACTCGGATTTGT at -92 (score 5.2); TGAAAGTTTAGTAAAGCAGTAGACTTTCA at -52 (score 5.5). Genes: iscR (CTC01049): Iron-sulfur cluster assembly transcription factor IscR; iscS (CTC01050): Cysteine desulfurase (EC 2.8.1.7); iscU (CTC01051): Iron-sulfur cluster assembly scaffold protein IscU/NifU-like; trmU (CTC01052): tRNA (5-methylaminomethyl-2-thiouridylate)-methyltransferase (EC 2.1.1.61).

Biological process: Iron-sulfur cluster biogenesis
Effector: Iron-sulfur cluster redox state
Regulator family: Rrf2
Regulator locus tag: CTC01049
Regulog: IscR - Clostridia-1
